RHEA:52096: 9-octadecanoyloxy-octadecanoate + H2O = 9-hydroxy-octadecanoate + octadecanoate + H(+)

Left side:
- 9-octadecanoyloxy-octadecanoate [9-(octadecanoyloxy)octadecanoate]: CHEBI:136373; formula C36H69O4, charge -1; SMILES CCCCCCCCCCCCCCCCCC(=O)OC(CCCCCCCCC)CCCCCCCC(=O)[O-]
- H2O [water]: CHEBI:15377; formula H2O, charge 0; SMILES O
Right side:
- 9-hydroxy-octadecanoate [9-hydroxyoctadecanoate]: CHEBI:136286; formula C18H35O3, charge -1; SMILES CCCCCCCCCC(O)CCCCCCCC(=O)[O-]
- octadecanoate: CHEBI:25629; formula C18H35O2, charge -1; SMILES CCCCCCCCCCCCCCCCCC(=O)[O-]
- H(+) [hydron]: CHEBI:15378; formula H, charge 1; SMILES [H+]
Reaction SMILES (left to right): CCCCCCCCCCCCCCCCCC(=O)OC(CCCCCCCCC)CCCCCCCC(=O)[O-].[H]O[H]>>CCCCCCCCCC(O)CCCCCCCC(=O)[O-].CCCCCCCCCCCCCCCCCC(=O)[O-].[H+]
Status: approved, chemically balanced.
Gene Ontology function: GO:0120573 FAHFA hydrolase activity

Enzymes curated in Swiss-Prot (10 proteins, 5 organisms):
- Homo sapiens (Human): CEL, Bile salt-activated lipase (P19835; physiological direction left-to-right; by similarity); ADTRP, Androgen-dependent TFPI-regulating protein (Q96IZ2; physiological direction left-to-right; experimental; PMID:27018888); AIG1, Androgen-induced gene 1 protein (Q9NVV5; physiological direction left-to-right; experimental; PMID:27018888)
- Mus musculus (Mouse): Cel, Bile salt-activated lipase (Q64285; physiological direction left-to-right; experimental; PMID:27509211); Adtrp, Androgen-dependent TFPI-regulating protein (Q8C138; physiological direction left-to-right; by similarity); Aig1, Androgen-induced gene 1 protein (Q9D8B1; physiological direction left-to-right; by similarity)
- Bos taurus (Bovine): CEL, Bile salt-activated lipase (P30122; physiological direction left-to-right; by similarity)
- Mesocricetus auratus (Golden hamster): ADTRP, Androgen-dependent TFPI-regulating protein (Q60534; physiological direction left-to-right; by similarity)
- Rattus norvegicus (Rat): Cel, Bile salt-activated lipase (P07882; physiological direction left-to-right; by similarity); Adtrp, Androgen-dependent TFPI-regulating protein (Q5M828; physiological direction left-to-right; by similarity)

Literature: PMID:27018888, PMID:27509211
